# C1x-C2x:*-*:C2y+N1y-C2y+N2y; N1y-N2y:*-*:C1x+C1x+C1x-C1x+C1x+C2x
KEGG reaction class RC03591 (atom-type changes at the reaction centre, the different atoms and the matched atoms)
